Causal activity model. Organism: Saccharomyces cerevisiae S288C.

1. activity of TPK1 [mutant phenotype: PMID 33008596]
   is causally upstream of or within double-strand break repair via nonhomologous end joining [mutant phenotype: PMID 33008596]
Other statements:
- TPK1
- double-strand break repair via nonhomologous end joining
- molecular_function

Gene products: TPK1

Model: TPK1 Scer role in NHEJ